Caption: Molecular defect and phenotype in McCune-Albright syndrome (MAS). The hormones MSH (melanocyte stimulating hormone), LH (luteinizing hormone), TSH (thyroid stimulating hormone), GHRH (growth hormone stimulating hormone), and ACTH (adrenocrotical stimulating hormone) all signal through the G protein (alpha, beta, gamma subunits) pathway. In MAS, the alpha subunit is mutated in such a way as to induce constitutive activation of adenylate cyclase, and thus produce high levels of intracellular cAMP. This results in increased production of melanin, estradiol (E2), testosterone (T), thyroxine (T4), growth hormone (GH), and cortisol. Dysregulated production of these hormones results in café-au-lait spots, precocious puberty, fibrous dysplasia, acromegaly, hyperthyroidism, and Cushing's disease, depending on the tissue harboring the somatic mutation.
Paper: McCune-Albright syndrome. Claudia E Dumitrescu, et al. Orphanet J Rare Dis. 2008;3:12-12. PMC2459161, F5
Pathway figure: Molecular defect and phenotype in McCune-Albright syndrome (MAS)
